Ornithine carbamoyltransferase (gene ARGF, UniProt O86376, HMDBP12567); also called OTCase

Organism: Neisseria animalis
EC: 2.1.3.3
Domains: OTCace (PF00185), OTCace_N (PF02729)

Associated metabolites:
Carbamoyl

Pathways:
L-arginine biosynthesis

Gene Ontology:
Biological process: arginine biosynthetic process
Cellular component: cytoplasm
Molecular function: amino acid binding; ornithine carbamoyltransferase activity

References:
PMID 10368955